Curated chemical-gene interactions, Comparative Toxicogenomics Database
Organism: Homo sapiens

Interactions in context:
- the compound binds to and results in increased activity of NR1I2 protein (PMID 20869355)
- the compound binds to and results in increased activity of NR1I3 protein alternative form (PMID 20869355)

Compound: Triphenylmethyl Compounds (MeSH D014320)
